# RAB2B
Organism: Homo sapiens
Identifier: Q8WUD1
Protein name: Ras-related protein Rab-2B

Regulation collected from pathway and interaction resources:
Binding partners, no direction known: BLZF1 [HuRI, IntAct; PMID 25416956, 32296183]; FAM114A1 [HINT, HuRI, IntAct; PMID 33961781, 25416956, 32296183]; GARIN1A [HINT, HuRI, IntAct; PMID 33961781, 32296183]; GARIN6 [HuRI, IntAct; PMID 25416956, 32296183]

Intercellular roles and location: intracellular, plasma membrane